Organism: Methanosarcina mazei (strain ATCC BAA-159 / DSM 3647 / Goe1 / Go1 / JCM 11833 / OCM 88) (Methanosarcina frisia)

Sub-pathway: dUMP from dCTP (dUTP route)
Step 2 of 2: Probable deoxyuridine 5'-triphosphate nucleotidohydrolase, gene dut (MM_1628), UniProt Q8PWG1, EC 3.6.1.23
  dUTP + H2O = dUMP + diphosphate + H(+) [RHEA:10248]
  Function: This enzyme is involved in nucleotide metabolism: it produces dUMP, the immediate precursor of thymidine nucleotides and it decreases the intracellular concentration of dUTP so that uracil cannot be incorporated into DNA.
  Evidence for the pathway: by sequence model

Pathway: dUMP biosynthesis (pyrimidine metabolism) in Methanosarcina mazei (strain ATCC BAA-159 / DSM 3647 / Goe1 / Go1 / JCM 11833 / OCM 88) (Methanosarcina frisia).
